Caption: Agonists, such as ACh, stimulate airway contraction by binding to their specific G-protein-coupled membrane receptors (e.g. m3AChR) in the plasma membrane (PM) to stimulate the dissociation of the G-protein α-sub-unit (Gqα). Gqα activates phospholipase C-β (PLCβ) to synthesize inositol 1,4,5 trisphosphate (InsP3) which, in turn, activates InsP3 receptors (InsP3R) to release Ca2+ from the sarcoplasmic reticulum (SR). The resulting high [Ca2+]i inactivates the InsP3R and the Ca2+ is pumped back into the SR by the sarcoplasmic/endoplasmic reticulum Ca2+ ATPase (SERCA) resulting in a decrease in [Ca2+]i and re-activation of InsP3R. The cyclic Ca2+ release and Ca2+ re-uptake into the SR result in cytosolic Ca2+ oscillations. Ca2+ entry through store operated Ca2+ channels (SOC) is necessary to replenish the SR Ca2+ store. Cytosolic Ca2+ oscillations activate (via calmodulin) myosin light chain kinase (MLCK) to phosphorylate regulatory myosin light chain (rMLC) and initiate SMC contraction. The simultaneous inactivation of myosin light chain phosphatase (MLCP) by agonists, i.e. via G13α/RhoA/Rho-Kinase (ROK), enhances rMLC phosphorylation and SMC contraction. Exogenous H2S (generated from either Na2S or GYY-4137) diffuses through the PM and enters the SMC. Synthesis of endogenous H2S is catalysed by cystathionine γ-lyase (CSE) which can be inhibited by dl-propargylglycine (PPG) or β-cyanoalanine (BCA). H2S diffuses and enters the SR lumen where it deprotonates to form its Lewis base, hydrogen sulphide anion (HS−), which acts as nucleophile to reduce a disulphide bond and form a persulphide in a luminal domain of the InsP3R, decreasing its activity. Inhibition of the InsP3R leads to a decrease in Ca2+ release from the SR and decreases in the frequency and amplitude of the Ca2+ oscillations, and therefore in deactivation of MLCK, decrease in rMLC phosphorylation, and smooth muscle relaxation. Decreases in H2S concentration (e.g. decrease in H2S synthesis), reverse the InsP3R persulphidation to increase its activity, as well as the frequency and amplitude of the Ca2+ oscillations which stimulates rMLC phosphorylation and airway recontraction.
Paper: Hydrogen sulphide inhibits Ca2+ release through InsP3 receptors and relaxes airway smooth muscle. Isabel Castro-Piedras, et al. J Physiol. 2013 Dec 1;591(Pt 23):5999-6015. PMC3872766, F10
Pathway figure: Hydrogen sulphide inhibits Ca2+ release through InsP3 receptors and relaxes airway smooth muscle
